Text mining of the figure suggests these Homo sapiens genes: GSDMD, CGAS, IRF3

Caption: Schematic illustration of Co-TB COF-M sonosensitizers enabling potent antitumor immunotherapy via coordinated innate immune activation and vascular normalization. (a) Synthesis process of Co-TB COF-M. (b) The enhanced sonodynamic performance, driven by electron transfer between the Wurster-type COF and cobaloxime, generates a ROS surge that triggers GSDMD-mediated pyroptosis in cancer cells. (c) In the tumor microenvironment, the ROS generated by Co-TB COF-M prompts the release of STING agonists, which synergize with dsDNA from dying cells to robustly activate the STING-mediated innate immune pathway. (d) Ultimately, Co-TB COF-M treatment enhances T-cell infiltration and response to immunotherapy by synergistically coordinating innate immunity with blood vessel normalization
Paper: Leveraging the crosstalk between cGAS-STING and pyroptosis by nanomedicine to enhance antitumor immunity. Yumin Wang, et al. J Nanobiotechnology. 2026;24(NA). PMC13227771, F19
Pathway figure: Co-TB COF-M sonosensitizers enabling potent antitumor immunotherapy via coordinated innate immune activation and vascular normalization
